Glycerophospholipid metabolism in Pyrobaculum calidifontis (strain DSM 21063 / JCM 11548 / VA1)

Class: Membrane lipid metabolism

Member: Geranylgeranylglyceryl phosphate synthase, gene Pcal_0985, UniProt A3MUU3, EC 2.5.1.41
  sn-glycerol 1-phosphate + (2E,6E,10E)-geranylgeranyl diphosphate = sn-3-O-(geranylgeranyl)glycerol 1-phosphate + diphosphate [RHEA:23404]
  Cofactors: Mg(2+)
  Location: Cytoplasm
  Function: Prenyltransferase that catalyzes the transfer of the geranylgeranyl moiety of geranylgeranyl diphosphate (GGPP) to the C3 hydroxyl of sn-glycerol-1-phosphate (G1P). This reaction is the first ether-bond-formation step in the biosynthesis of archaeal membrane lipids.
  Evidence for the pathway: by sequence model
Member: CDP-archaeol synthase, gene carS (Pcal_2086), UniProt A3MXY4, EC 2.7.7.67
  2,3-bis-O-(geranylgeranyl)-sn-glycerol 1-phosphate + CTP + H(+) = CDP-2,3-bis-O-(geranylgeranyl)-sn-glycerol + diphosphate [RHEA:25690]
  Cofactors: Mg(2+)
  Location: Cell membrane; Multi-pass membrane protein
  Evidence for the pathway: by sequence model
Member: Glycerol-1-phosphate dehydrogenase [NAD(P)+], gene egsA (Pcal_0566), UniProt A3MTM6, EC 1.1.1.261
  sn-glycerol 1-phosphate + NAD(+) = dihydroxyacetone phosphate + NADH + H(+) [RHEA:21412]
  sn-glycerol 1-phosphate + NADP(+) = dihydroxyacetone phosphate + NADPH + H(+) [RHEA:21416]
  Cofactors: Zn(2+)
  Location: Cytoplasm
  Function: Catalyzes the NAD(P)H-dependent reduction of dihydroxyacetonephosphate (DHAP or glycerone phosphate) to glycerol 1-phosphate (G1P). The G1P thus generated is used as the glycerophosphate backbone of phospholipids in the cellular membranes of Archaea.
  Evidence for the pathway: by sequence model
